pathway: Aminobenzoate degradation

ModelSEED model template for microbial. Each reaction is followed by the functional roles that bring it into a model.

NADH + O2 + 3 H+ + Anthranilate <=> NAD + CO2 + NH3 + Catechol (rxn00594; conditional)
NADPH + O2 + 3 H+ + Anthranilate <=> NADP + CO2 + NH3 + Catechol (rxn00595; conditional)
NADPH + O2 + 2 H+ + Anthranilate <=> NADP + NH3 + 2,3-Dihydroxybenzoate (rxn00722; conditional)
H+ + 2,3-Dihydroxybenzoate <=> CO2 + Catechol (rxn00592; conditional)
ATP + CoA + Anthranilate <=> PPi + AMP + Anthranilyl-CoA (rxn00723; conditional)
2 NADH + O2 + 2 H+ + Anthranilyl-CoA <=> H2O + 2 NAD + 2-Amino-5-oxo-cyclohex-1-enecarboxy-CoA (rxn02808; conditional)
2 H2O + H+ + 2-Amino-5-oxo-cyclohex-1-enecarboxy-CoA <=> CoA + CO2 + NH3 + 1,4-Cyclohexanedione (rxn03835; gapfilling)
H2O + Benzoyl phosphate <=> Phosphate + H+ + Benzoate (rxn01034; conditional)
NADPH + O2 + H+ + Benzoate => H2O + NADP + 4-Hydroxybenzoate (rxn00959; conditional)
H+ + 4-Hydroxybenzoate <=> CO2 + Phenol (rxn00921; conditional)
NADPH + O2 + H+ + Phenol <=> H2O + NADP + Catechol (rxn00586; conditional)
NADH + O2 + 2 H+ + ABEE <=> H2O + NAD + CO2 + p-Aminophenol (rxn01863; conditional)
NADPH + O2 + 2 H+ + ABEE <=> H2O + NADP + CO2 + p-Aminophenol (rxn01864; conditional)
H+ + 4-Hydroxybenzoylformate <=> CO2 + p-Hydroxybenzaldehyde (rxn01933; conditional)
O2 + Vanillyl alcohol <=> H2O2 + Vanillin (rxn02065; conditional)
  requires: vanillyl-alcohol oxidase (EC 1.1.3.38)
H2O + NAD + Vanillin <=> NADH + 2 H+ + Vanillate (rxn03969; conditional)
NADH + O2 + H+ + Vanillate <=> H2O + NAD + Formaldehyde + Protocatechuate (rxn03586; conditional)
O2 + Protocatechuate <=> H+ + 4-Carboxy-2-hydroxymuconate semialdehyde (rxn01193; conditional)
  requires: protocatechuate 4,5-dioxygenase (EC 1.13.11.8)
2-Hydroxy-2-hydropyrone-4,6-dicarboxylate <=> 4-Carboxy-2-hydroxymuconate semialdehyde (rxn03097; conditional)
NAD + 2-Hydroxy-2-hydropyrone-4,6-dicarboxylate <=> NADH + H+ + 2-Pyrone-4,6-dicarboxylate (rxn02981; conditional)
  requires: 2-hydroxy-4-carboxymuconate semialdehyde hemiacetal dehydrogenase (EC 1.1.1.312)
H2O + 2-Pyrone-4,6-dicarboxylate <=> H+ + 4-Carboxy-2-hydroxyhexa-2,4-dienedioate (rxn02980; conditional)
H2O + 4-Nitrophenyl phosphate => Phosphate + PNP (rxn02166; conditional)
  requires: Alkaline phosphatase (EC 3.1.3.1)
NADH + O2 + H+ + PNP <=> H2O + NAD + 4-Nitrocatechol (rxn02165; conditional)
H+ + Gallate <=> CO2 + Pyrogallol (rxn02324; conditional)
Pyrogallol <=> Phloroglucinol (rxn02992; conditional)
  requires: pyrogallol hydroxytransferase (EC 1.97.1.2)
(S)-Mandelate <=> (R)-Mandelate (rxn02688; conditional)
O2 + Tetrahydrobiopterin + (S)-Mandelate <=> H2O + Dihydrobiopterin + (S)-4-Hydroxymandelate (rxn02690; conditional)
O2 + H+ + (S)-4-Hydroxymandelate <=> CO2 + H2O2 + p-Hydroxybenzaldehyde (rxn01934; conditional)
  requires: 4-hydroxymandelate oxidase (EC 1.1.3.19)
O2 + 3-O-Methylgallate <=> H+ + Methanol + 2-Pyrone-4,6-dicarboxylate (rxn02983; conditional)
  requires: protocatechuate 4,5-dioxygenase (EC 1.13.11.8)
4-Carboxy-2-hydroxy-6-methoxy-6-oxohexa-2,4-dienoate => Methanol + 2-Pyrone-4,6-dicarboxylate (rxn16134; gapfilling)
H2O + 4-Carboxy-2-hydroxy-6-methoxy-6-oxohexa-2,4-dienoate <=> H+ + Methanol + 4-Carboxy-2-hydroxyhexa-2,4-dienedioate (rxn16133; gapfilling)
O2 + 4-Sulfocatechol <=> 2 H+ + 3-Sulfomuconate (rxn03590; gapfilling)
H+ + 3-Sulfomuconate <=> 4-Sulfolactone (rxn03695; conditional)
H2O + 4-Sulfolactone <=> H+ + Sulfite + Maleylacetate (rxn03720; gapfilling)
NADP + Dihydrophloroglucinol <=> NADPH + Phloroglucinol (rxn03619; conditional)
o-Aminophenol <=> N-Hydroxyarylamine (rxn03684; conditional)
NADH + 2 H+ + Hydroxybenzoquinone <=> NAD + Hydroxyquinol (rxn03699; conditional)
  requires: 2-hydroxy-1,4-benzoquinone reductase (EC 1.6.5.7)
NADPH + H+ + Nitrobenzol <=> H2O + NADP + Nitrosobenzene (rxn03701; conditional)
NADPH + H+ + Nitrosobenzene <=> NADP + N-Hydroxyarylamine (rxn03700; conditional)
O2 + o-Aminophenol <=> 2-Aminomuconate semialdehyde (rxn03705; gapfilling)
H2O + DNTP <=> H+ + PNP + DETP (rxn03721; conditional)
NADPH + O2 + H+ + PNP <=> H2O + NADP + Nitrite + Chinone (rxn03571; conditional)
NADPH + H+ + Chinone <=> NADP + Quinol (rxn03558; conditional)
  requires: p-benzoquinone reductase (NADPH) (EC 1.6.5.6)
NADPH + O2 + H+ + Quinol <=> H2O + NADP + Hydroxyquinol (rxn04666; conditional)
H2O + Aminoparathion <=> H+ + p-Aminophenol + DETP (rxn03781; gapfilling)
H2O + DETP <=> H+ + H2S + Diethylphosphoric acid (rxn03782; gapfilling)
H2O + Paraoxon <=> H+ + PNP + Diethylphosphoric acid (rxn03837; conditional)
2 H2O + Cyanobenzene <=> NH3 + Benzoate (rxn03870; conditional)
ATP + CoA + Benzoate <=> PPi + AMP + Benzoyl-CoA (rxn01035; conditional)
  requires: benzoate---CoA ligase (EC 6.2.1.25)
H2O + Cyanobenzene <=> Benzamide (rxn03875; conditional)
H2O + Benzamide => NH3 + Benzoate (rxn03869; conditional)
  requires: Aliphatic amidase amiE (EC 3.5.1.4)
H2O + (R)-Mandelamide <=> NH3 + (R)-Mandelate (rxn04033; conditional)
FMN + (S)-Mandelate <=> FMNH2 + Benzoylformate (rxn07479; conditional)
  requires: (S)-mandelate dehydrogenase (EC 1.1.99.31)
H+ + Benzoylformate <=> CO2 + Benzaldehyde (rxn01294; conditional)
2 NADPH + 2 H+ + o-Nitrobenzoate <=> H2O + 2 NADP + o-Hydroxylaminobenzoate (rxn07541; conditional)
o-Hydroxylaminobenzoate <=> 3-Hydroxyanthranilate (rxn07544; conditional)
ATP + CoA + Cyclopropanecarboxylate <=> ADP + Phosphate + Cyclopropanecarboxyl-CoA (rxn07619; conditional)
H2O + Dihydrophloroglucinol <=> 3-Hydroxy-5-oxohexanoate (rxn07622; conditional)
Acetyl-CoA + 3-Hydroxy-5-oxohexanoate <=> Acetate + 3-Hydroxy-5-oxohexanoyl-CoA (rxn07623; conditional)
CoA + 3-Hydroxy-5-oxohexanoyl-CoA <=> Acetyl-CoA + (S)-3-Hydroxybutyryl-CoA (rxn07624; conditional)
(S)-3-Hydroxybutyryl-CoA <=> H2O + Crotonyl-CoA (rxn02167; conditional)
  requires: Enoyl-CoA hydratase (EC 4.2.1.17)
Cyclopropanecarboxyl-CoA <=> Crotonyl-CoA (rxn07620; conditional)
NADPH + O2 + H+ + Thiobenzamide <=> H2O + NADP + Thiobenzamide S-oxide (rxn07627; conditional)
NADPH + O2 + Thiobenzamide S-oxide <=> H2O + NADP + Thiobenzamide S,S-dioxide (rxn07628; conditional)
O2 + 2,2',3-Trihydroxy-3'-methoxy-5,5'-dicarboxybiphenyl => H+ + 4-[2-(5-Carboxy-2-hydroxy-3-methoxyphenyl)-2-oxoethylidene]-2-hydroxy-2-pentenedioate (rxn16136; gapfilling)
H2O + 4-[2-(5-Carboxy-2-hydroxy-3-methoxyphenyl)-2-oxoethylidene]-2-hydroxy-2-pentenedioate => H+ + 4-Methylene-2-oxoglutarate + 5-Carboxyvanillic acid (rxn16137; gapfilling)
2 NADH + 2 H+ + 3-Nitrophenol <=> H2O + 2 NAD + 3-Hydroxyaminophenol (rxn16148; conditional)
3-Hydroxyaminophenol <=> Aminohydroquinone (rxn04795; conditional)
H2O + H+ + Aminohydroquinone <=> NH3 + Hydroxyquinol (rxn16147; gapfilling)
ATP + CoA + 4-Hydroxybenzoate <=> PPi + AMP + 4-Hydroxybenzoyl-CoA (rxn00964; conditional)
2 NADPH + O2 + 2 H+ + Anthranilyl-CoA <=> H2O + 2 NADP + 2-Amino-5-oxo-cyclohex-1-enecarboxy-CoA (rxn02809; conditional)
NADP + 2-Hydroxy-2-hydropyrone-4,6-dicarboxylate <=> NADPH + H+ + 2-Pyrone-4,6-dicarboxylate (rxn02982; conditional)
  requires: 2-hydroxy-4-carboxymuconate semialdehyde hemiacetal dehydrogenase (EC 1.1.1.312)
H2O + 2-Pyrone-4,6-dicarboxylate <=> H+ + 4-Oxalomesaconate (rxn23791; gapfilling)
H2O + CO2 + Phenylphosphate <=> Phosphate + H+ + 4-Hydroxybenzoate (rxn03882; conditional)
H+ + Cbl + Vanillate <=> Protocatechuate + Methylcobalamin (rxn07483; conditional)
H2O + ATP + Phenol <=> Phosphate + AMP + 2 H+ + Phenylphosphate (rxn12009; conditional)
3-Hydroxyaminophenol => 4-Aminocatechol (rxn16144; conditional)
H2O + H+ + 4-Aminocatechol <=> NH3 + Hydroxyquinol (rxn16145; gapfilling)